Organism: Homo sapiens

Regulation collected from pathway and interaction resources:
- AR (Androgen receptor) regulates transcription of [this gene product] [HTRIdb; PMID 20610535]
- FOXP3 (Forkhead box protein P3) regulates transcription of [this gene product] [HTRIdb; PMID 20554955]

Intercellular roles and location: cell surface, cell surface enzyme, ecm, extracellular, plasma membrane transmembrane, secreted, transmembrane, transmembrane predicted

Target: ENPP5
Identifier: Q9UJA9
Protein name: Ectonucleotide pyrophosphatase/phosphodiesterase family member 5